bisindolylmaleimide I
organism not stated, Comparative Toxicogenomics Database, MeSH C070515

Bisindolylmaleimide I results in decreased activity of protein:
- GSK3B (PMID 16055726)

Interactions in context:
- bisindolylmaleimide I inhibits the reaction [AGT protein modified form results in increased chemical synthesis of Reactive Oxygen Species] (PMID 16894058)

Effects on cell and tissue processes:
- bisindolylmaleimide I results in decreased protein kinase C activity (PMID 10779545)
